EC 3.2.1.52: beta-N-acetylhexosaminidase (BRENDA) (part 19 of 23)
Reaction: hydrolysis of terminal non-reducing N-acetyl-D-hexosamine residues in N-acetyl-beta-D-hexosaminides

pH optimum (continued):
- 5-5.5; Penaeus japonicus [Koga 1996]
- 5-5.5 (exochitinase); Aspergillus sp. [Rattanakit 2007]
- 5-5.5 (substrate: p-nitrophenyl-beta-2-acetamido-2-deoxy-D-glucopyranoside); Citrullus lanatus [Nakagawa 1988]
- 5-6 (Ex 1, Ex 2 and alimentary canal enzyme); Bombyx mori [Koga 1987]
- 5-6 (substrate: p-nitrophenyl-beta-2-acetamido-2-deoxy-D-glucopyranoside); Canavalia ensiformis [Li 1970]
- 5.2 (N-acetylglucosaminidase, substrate: p-nitrophenyl-beta-2-acetamido-2-deoxy-D-glucopyranoside); Rattus norvegicus, Bos taurus [Frohwein 1967]
- 5.2 (substrate: 4-methylumbelliferyl-beta-N-acetylgalactosaminide, N-acetylglucosaminidase); Rattus norvegicus [Izumi 1983]
- 5.2 (substrate: p-nitrophenyl-beta-2-acetamido-2-deoxy-D-glucopyranoside); Triticum aestivum [Barber 1989]
- 5.4 (N-acetylgalactosaminidase activity); Turbatrix aceti [Bedi 1984]
- 5.4 (N-acetylglucosaminidase activity); Sclerotinia fructigena [Reyes 1973]
- 5.4 (chromogenic substrates); Cupiennius salei [Mommsen 1980]
- 5.5; Spodoptera frugiperda, Lactococcus lactis, Streptomyces alfalfae [Tomiya 2006, Nguyen 2012, Lv 2019]
- 5.5 (N-acetylgalactosaminidase, substrate: p-nitrophenyl-beta-2-acetamido-2-deoxy-D-galactopyranoside); Rattus norvegicus, Bos taurus [Frohwein 1967]
- 5.5 (recombinant enzyme); Aspergillus versicolor [Bojarova 2019]
- 5.5 (substrate: p-nitrophenyl-beta-2-acetamido-2-deoxy-D-galactopyranoside, form I); Trigonella foenum-graecum [Bouquelet 1978]
- 5.5-6; Bombyx mori [Koga 1986]
- 5.5-6.5; Bombyx mori [Kokuho 2010]
- 5.5-6.5 (substrate: p-nitrophenyl-beta-2-acetamido-2-deoxy-D-galactopyranoside, low molecular weight form EII); Mucor fragilis [Yamamoto 1986]
- 5.5-7; Bos taurus [Gao 2001]
- 5.7 (PI and PII); Sus scrofa [Devery 1984]
- 5.8 (substrate: (N-acetyl-D-glucosamine)2); Vibrio furnissii [Keyhani 1996]
- 5.8 (substrate: p-nitrophenyl-beta-2-acetamido-2-deoxy-D-galactopyranoside); Acremonium persicinum [Eriquez 1979]
- 5.8 (wild-type enzyme); Aggregatibacter actinomycetemcomitans [Manuel 2007]
- 5.9; Bacillus sp. (in: Bacteria) [Berkeley 1973]
- 6; Streptomyces sp., Aeromonas hydrophila, Capsicum annuum, Bacillus subtilis, Stackebrandtia nassauensis [Iwamoto 1987, Lan 2008, Ghosh 2011, Jiang 2019, Wang 2019]
- 6 (activity against 4-methylumbelliferyl-N,N'-diacetylchitobiose (exo-chitinase activity)); Cydia pomonella granulovirus [Daimon 2007]
- 6 (assay at); Paenibacillus sp. TS12 [Sumida 2009]
- 6 (substrate: 4-methylumbelliferyl-beta-N-acetylgalactosaminide, N-acetylgalactosaminidase); Rattus norvegicus [Izumi 1983]
- 6 (substrate: p-nitrophenyl-beta-2-acetamido-2-deoxy-D-glucopyranoside, form I); Trigonella foenum-graecum [Bouquelet 1978]
- 6 (wild type enzyme); Aspergillus versicolor [Bojarova 2019]
- 6.2 (substrate: p-nitrophenyl-beta-2-acetamido-2-deoxy-D-galactopyranoside or -glucosaminide); Tritrichomonas suis [Edwards 1975]
- 6.5; Geobacillus stearothermophilus, Aspergillus flavus, Aspergillus oryzae, Aspergillus parasiticus, Trichoderma harzianum, Penicillium oxalicum, Aspergillus flavipes, Aspergillus tamarii [Sakai 1994, Nieder 2004]
- 6.5 (R162H); Streptomyces sp. [Mark 1998]
- 6.5 (isoform Am2446); Akkermansia muciniphila [Wang 2018]
- 6.5 (substrate: N,N'-diacetylchitobiose); Cupiennius salei [Mommsen 1980]
- 6.5 (transglycosylation of di-N-acetylchitobiose and methanol); Serratia marcescens [Kurakake 2003]
- 6.5-7; Homo sapiens [Alteen 2016]
- 6.6 (assay at, pH-optimum estimated for); Phlebotomus papatasi [Jacobson 2007]
- 6.8 (crude enzyme preparation); Escherichia coli [Yem 1976]
- 6.8 (mutant enzyme E184Q); Aggregatibacter actinomycetemcomitans [Manuel 2007]
- 7; Ostrinia furnacalis, Bacillus sp. CH11 [Yang 2008, Kurakake 2018]
- 7 (Chi-I); Salinivibrio costicola [Aunpad 2007]
- 7 (Chi-II); Salinivibrio costicola [Aunpad 2007]
- 7 (in 200 mM potassium phosphate buffer); Trichomonas vaginalis [Sanon 2001]
- 7 (on p-nitrophenyl-N-acetyl-beta-D-glucosaminide substrate); Trichomonas vaginalis [Sanon 2005]
- 7 (substrate: (N-acetyl-D-glucosamine)3-6); Vibrio furnissii [Keyhani 1996]
- 7-8; Thermotoga neapolitana, Thermotoga maritima MSB8 [Choi 2009]
- 7-8 (substrate: p-nitrophenyl-beta-2-acetamido-2-deoxy-D-glucopyranoside); Vibrio furnissii [Keyhani 1996]
- 7.3; Cellulomonas fimi [Mayer 2006]
- 7.7 (purified enzyme); Escherichia coli [Yem 1976]
- 8; Cellulomonas fimi [Mayer 2006]
- 8-9; Serratia marcescens [Kurakake 2003]

pH range:
- 2-10; Acremonium persicinum [Eriquez 1979]
- 2-4; Penicillium oxalicum [Ryslava 2011]
- 2.4-7.4 (in citrate phosphate buffer with p-nitrophenyl-N-acetyl-beta-D-glucosamine as substrate); Trichinella spiralis [Bruce 2006]
- 2.5-5 (active within this range); Penicillium oxalicum [Yamamoto 1985]
- 2.5-5 (substrate: p-nitrophenyl-beta-2-acetamido-2-deoxy-D-galactopyranoside); Trametes cinnabarina [Ohtakara 1981]
- 3-5 (pH 3.0: about 70% of maximal activity, pH 5.0: about 70% of maximal activity); Saccharolobus solfataricus [Ferrara 2014]
- 3-6 (pH 3.0: about 55% of maximal activity, pH 6.0: about 70% of maximal activity, hydrolysis of p-nitrophenyl-N-acetylglucosaminide); Trichoderma harzianum [Lisboa De Marco 2004]
- 3-6.5; Hordeum vulgare [Mitchell 1976]
- 3-6.5 (pH 3.0: 95% of maximal activity, pH 5.0: about 65% of maximal activity, pH 4.5 and pH 6.5: about 45% of maximal activity, pH 7.0: about 25% of maximal activity); Rhinella arenarum [Martinez 2000]
- 3-7 (the recombinant enzyme shows more than 70% activity between pH 3.0 and 6.0. The wild type enzyme shows more than 80% activity between pH 3.0 and 7.0); Aspergillus versicolor [Bojarova 2019]
- 3-8 (pH 3: about 15% of maximal activity, pH 8.0: about 50% of maximal activity); Aeromonas sp. [Lien 2007]
- 3-8.5; Sotalia fluviatilis [Gomes Junior 2010]
- 3.5-5.1 (pH 3.5: about 45% of maximal activity, pH 5.1: about 65% of maximal activity); Homo sapiens [Marciniak 2006]
- 3.5-5.5 (pH 3.5: about 40% of maximaol activity, pH 5.5: about 45% of maximal activity, activity with p-nitrophenyl-N-acetyl-beta-D-galactosaminide); Oryza sativa [Jin 2002]
- 3.5-6 (50% of maximal activcity at pH 3.5 and pH 6.0); Zea mays [Oikawa 2003]
- 3.5-6 (more than 50% activity between pH 3.5 and 6.0); Palaemon carinicauda [Sun 2018]
- 3.5-7.5 (the isozyme shows 70% of maximal activity pH 3.5, 30% at pH 7.5); Bombyx mori [Kokuho 2010]
- 4-6.5 (pH 4.0: about 45% of maximal activity, pH 5.0: about 75% of maximal activity, pH 6.5: about 35% of maximaol activity, activity with p-nitrophenyl-N-acetyl-beta-D-glucosaminide); Oryza sativa [Jin 2002]
- 4-7 (pH 4.0: about 80% of maximal activity, pH 7.0: about 50% of maximal activity); Stachybotrys elegans [Taylor 2002]
- 4-8 (more than 50% activity between pH 4.0 and 8.0); Stackebrandtia nassauensis [Wang 2019]
- 4-8.5 (pH 4.0: about 35% of maximal activity, pH 5.5: about 35% of maximal activity, pH 8.5: about 50% of maximal activity); Palythoa caribaeorum [Souza 2008]
- 4-9 (pH 4.0: 65% of maximal activity, pH 9.0: about 55% of maximal activity, activity against 4-methylumbelliferyl-N,N'-diacetylchitobiose (exo-chitinase activity)); Cydia pomonella granulovirus [Daimon 2007]
- 4-9 (pH 4.0: 95% of maximal activity, pH 9.0: about 45% of maximal activity, activity against 4-methylumbelliferyl-N,N',N''-triacetylchitotriose (endo-chitinase activity)); Cydia pomonella granulovirus [Daimon 2007]
- 4.5 (active); Halocynthia roretzi [Uda 1983]
- 4.5 (precipitous drop at values below); Limulus polyphemus [Jain 1977]
- 4.5-10 (over 80% of maximal activity within the range of pH 6.5-8.5, rapid decline over pH 9.0, activity profile, overview); Thermotoga neapolitana, Thermotoga maritima MSB8 [Choi 2009]
- 4.5-5.5; Leishmania major [Schlein 1991]
- 4.5-5.5 (the activity of isoform Am2301 sharply drops below pH 4.5 and above pH 5.5); Akkermansia muciniphila [Wang 2018]
- 4.5-7.5 (50% of maximal activity at pH 4.5 and pH 7.5, inactive at pH 3.5); Bombyx mori [Kokuho 2010]
- 4.5-8 (activity range, profile overview); Lactococcus lactis [Nguyen 2012]
- 4.5-8.5 (low molecular weight form EII); Mucor fragilis [Yamamoto 1986]
- 4.8 (sharp decline of N-acetylglucosaminidase activity on either side of this value); Turbatrix aceti [Bedi 1984]
- 5-7 (pH 5: about 65% of maximal activity, pH 7: about 45% of maximal activity, wild-type enzyme); Aggregatibacter actinomycetemcomitans [Manuel 2007]
- 5.4 (sharp decline of N-acetylgalactosaminidase activity on either side of this value); Turbatrix aceti [Bedi 1984]
- 5.5 (half-maximal activity); Streptomyces sp. [Trimble 1982]
- 5.5-7 (the enzyme remains over 60% relative activity from pH 5.5-7.0); Bacillus subtilis [Jiang 2019]
- 5.5-9.5 (full activity at pH 7.5 after preincubation for 15 min in that range, substrate: p-nitrophenyl-beta-2-acetamido-2-deoxy-D-glucopyranoside); Vibrio furnissii [Keyhani 1996]
- 5.9-6 (more than 80% of the maximum activity at pH 5.0-6.0); Streptomyces alfalfae [Lv 2019]
- 6 (50% of activity, substrate: p-nitrophenyl-beta-2-acetamido-2-deoxy-D-glucopyranoside); Vibrio furnissii [Keyhani 1996]
- 6 (beta-NAHA-II, no hydrolysis above at pH 6.0 and above, beta-NAHA-IA, -IB and IC show 20-25% of maximum activity at pH 6.0); Pisum sativum [Harley 1987]
- 6 (beta-NAHA-II, no hydrolysis at pH 6.0 and above, beta-NAHA-IA, -IB and IC show 20-25% of maximum activity at pH 6.0); Pisum sativum [Harley 1987]
- 6 (half-maximal activity); Hordeum vulgare [Mitchell 1976]
- 6 (rapid inactivation above); Carica papaya [Chen 2011]
- 6-9.5 (inactivation above pH 9.5); Cellulomonas fimi [Mayer 2006]
- 6.8-8.4; Cellulomonas fimi [Mayer 2006]

Temperature optimum:
- 30 °C; Aspergillus flavus, Aspergillus oryzae, Aspergillus parasiticus, Trichoderma harzianum, Penicillium oxalicum, Aspergillus flavipes, Aspergillus tamarii, Aeromonas hydrophila, Ostrinia furnacalis [Nieder 2004, Lan 2008, Yang 2008]
- 30 °C (assay at); Homo sapiens [Ho 2010]
- 35-37 °C; Acremonium persicinum [Eriquez 1979]
- 35-40 °C (at pH 7.5, substrate: p-nitrophenyl-beta-2-acetamido-2-deoxy-D-glucopyranoside); Vibrio furnissii [Keyhani 1996]
- 37 °C; Mus musculus, Lactococcus lactis, Akkermansia muciniphila [Gutternigg 2009, Nguyen 2012, Wang 2018]
- 37 °C (assay at); Homo sapiens, Bombyx mori, Paenibacillus sp. TS12 [Macauley 2005, Kokuho 2010, Sumida 2009]
- 37-47 °C (isoenzyme I); Capsicum annuum [Jagadeesh 2002]
- 40 °C; Stachybotrys elegans, Palaemon carinicauda, Bacillus sp. CH11 [Taylor 2002, Sun 2018, Kurakake 2018]
- 40-45 °C (all 4 forms); Trigonella foenum-graecum [Bouquelet 1978]
- 45 °C; Capsicum annuum [Ghosh 2011]
- 45 °C (alimentary canal enzyme); Bombyx mori [Koga 1987, Koga 1986]
- 45 °C (exochitinase); Aspergillus sp. [Rattanakit 2007]
- 45-50 °C (substrate: p-nitrophenyl-beta-2-acetamido-2-deoxy-D-galactopyranoside or -glucosaminide); Mizuhopecten yessoensis [Sakai 1993]
- 45-60 °C; Palythoa caribaeorum [Souza 2008]
- 47 °C (isoenzyme I); Solanum lycopersicum [Jagadeesh 2006]
- 47 °C (isoenzyme II); Capsicum annuum [Jagadeesh 2002]
- 47-57 °C (isoenzyme II); Solanum lycopersicum [Jagadeesh 2006]
- 50 °C; Penaeus japonicus, Serratia marcescens, Aeromonas sp., Penicillium oxalicum, Carica papaya [Koga 1996, Kurakake 2003, Lien 2007, Ryslava 2011, Chen 2011]
- 50 °C (Chi-I); Salinivibrio costicola [Aunpad 2007]
- 50 °C (Chi-II); Salinivibrio costicola [Aunpad 2007]
- 50 °C (activity with p-nitrophenyl-N-acetyl-beta-D-glucosaminide); Oryza sativa [Jin 2002]
- 50 °C (at pH 5.2); Trichoderma harzianum [Koga 1991]
- 50-60 °C; Trichoderma harzianum [Lisboa De Marco 2004]
- 54 °C (in citrate phosphate buffer with p-nitrophenyl-N-acetyl-beta-D-glucosamine as substrate); Trichinella spiralis [Bruce 2006]
- 55 °C; Penicillium oxalicum, Bipolaris sorokiniana, Aspergillus versicolor [Yamamoto 1985, Geimba 1998, Bojarova 2019]
- 55 °C (Ex 1); Bombyx mori [Koga 1987]
- 55 °C (activity with p-nitrophenyl-N-acetyl-beta-D-galactosaminide); Oryza sativa [Jin 2002]
- 55 °C (forms II and IV); Octopus vulgaris [Ceccarini 1983]
- 55 °C (hydrolysis of p-nitrophenyl-beta-D-N-acetylglucosaminide); Rhinella arenarum [Martinez 2000]
- 55 °C (reaction with (GlcNAc)2); Zea mays [Oikawa 2003]
- 55-65 °C (form I); Octopus vulgaris [Ceccarini 1983]
- 60; Nilaparvata lugens [Zhang 2017]
- 60 °C; Brassica oleracea, Gallus gallus, Sotalia fluviatilis, Bacillus subtilis, Stackebrandtia nassauensis, Streptomyces alfalfae [Chang 1998, Moon 2002, Gomes Junior 2010, Jiang 2019, Wang 2019, Lv 2019]
- 60 °C (assay at); Saccharolobus solfataricus [Ferrara 2014]
- 60 °C (form III); Octopus vulgaris [Ceccarini 1983]
- 65 °C; Rhipicephalus microplus, Thermotoga maritima MSB8 [Del Pino 1999, Choi 2009]
- 70 °C; Saccharolobus solfataricus [Ferrara 2014]
- 75 °C; Geobacillus stearothermophilus, Thermotoga neapolitana [Sakai 1994, Choi 2009]

References:
[Nakagawa 1988] Nakagawa, H.; Enomoto, N.; Asakawa, M.; Uda, Y. Purification and characterization of alpha-mannosidase and beta-N-acetylhexosaminidase from watermelon fruit (1988), Agric. Biol. Chem., 52, 2223-2230.
[Izumi 1983] Izumi, T.; Suzuki, K. Neutral beta-N-acetylhexosaminidases of rat brain. Purification and enzymatic and immunological characterization (1983), J. Biol. Chem., 258, 6991-6999.
[Frohwein 1967] Frohwein, Y.Z.; Gatt, S. Isolation of beta-N-acetylhexosaminidase, beta-N-acetylglucosaminidase, and beta-N-acetylgalactosaminidase from calf brain (1967), Biochemistry, 6, 2775-2782.
[Mommsen 1980] Mommsen, T.P. Chitinase and beta-N-acetylglucosaminidase from the digestive fluid of the spider, Cupiennius salei (1980), Biochim. Biophys. Acta, 612, 361-372.
[Schlein 1991] Schlein, Y.; Jacobosn, R.L.; Shlomai, J. Chitinase secreted by Leishmania in the sandfly vector (1991), Proc. R. Soc. Lond. B Biol. Sci., 245, 121-126.
[Barber 1989] Barber, M.S.; Ride, J.P. Purification and properties of a wheat leaf N-acetyl-beta-D-hexosaminidase (1989), Plant Sci., 60, 163-172.
[Harley 1987] Harley, S.M.; Beevers, L. Isozymes of beta-N-acetylhexosaminidase from pea seeds (Pisum sativum L.) (1987), Plant Physiol., 85, 1118-1122.
[Yamamoto 1986] Yamamoto, K.; Tsuji, Y.; Matsushita, S.; Kumagai, H.; Tochikura, T. Purification and properties of beta-N-acetylhexosaminidase from Mucor fragilis grown in bovine blood (1986), Appl. Environ. Microbiol., 51, 1019-1023.
[Yamamoto 1985] Yamamoto, K.; Lee, K.M.; Kumagai, H.; Tochikura, T. Purification and characterization of beta-N-acetylhexosaminidase from Penicillium oxalicum (1985), Agric. Biol. Chem., 49, 611-619.
[Uda 1983] Uda, Y.; Itoh, T. Purification and characterization of beta-N-acetylhexosaminidase from the ascidian, Halocynthia roretzi (1983), J. Biochem., 93, 847-855.
[Ohtakara 1981] Ohtakara, A.; Yoshida, M.; Murakami, M.; Izumi, T. Purification and characterization of beta-N-acetylhexosaminidase from Pycnoporus cinnabarinus (1981), Agric. Biol. Chem., 45, 239-247.
[Eriquez 1979] Eriquez, L.A.; Pisano, M.A. Purification and characterization of an extracellular beta-N-acetylhexosaminidase from Paecilomyces persicinus (1979), J. Bacteriol., 137, 620-626.
[Bouquelet 1978] Bouquelet, S.; Spik, G. Properties of four molecular forms of N-acetyl-beta-D-hexosaminidase isolated from germinating seeds of fenugreek (Trigonella foenum graecum) (1978), Eur. J. Biochem., 84, 551-559.
[Edwards 1975] Edwards, R.G.; Thomas, P.; Westwood, J.H. The purification and properties of a beta-N-acetylhexosaminidase from Trichomonas foetus (1975), Biochem. J., 151, 145-148.
[Li 1970] Li, S.C.; Li, Y.T. Studies on the glycosidases of jack bean meal, III. Crystallisation and properties of beta-N-acetylhexosaminidase (1970), J. Biol. Chem., 245, 5153-5160.
[Del Pino 1999] Del Pino, F.B.; Brandelli, A.; Termignoni, C.; Gonzales, J.C.; Henriques, J.A.P.; Dewes, H. Purification and characterization of beta-N-acetylhexosaminidase from bovine tick Boophilus microplus (Ixodide) larvae (1999), Comp. Biochem. Physiol. B, 123, 193-200.
[Koga 1991] Koga, K.; Iwamoto, Y.; Sakamoto, H.; Hatano, K.; Sano, M.; Kato, I. Purification and characterization of beta-N-acetylhexosaminidase from Trichoderma harzianum (1991), Agric. Biol. Chem., 55, 2817-2823.
[Mark 1998] Mark, B.L.; Wasney, G.A.; Salo, T.J.S.; Khan, A.M.; Cao, Z.; Robbins, P.W.; James, M.N.G.; Triggs-Raine, B.L. Structural and functional characterization of Streptomyces plicatus beta-N-acetylhexosaminidase by comparative molecular modeling and site-directed mutagenesis (1998), J. Biol. Chem., 273, 19618-19624.
[Keyhani 1996] Keyhani, N.O.; Roseman, S. The chitin catabolic cascade in the marine bacterium Vibrio furnissii: Molecular cloning, isolation, and characterization of a periplasmic beta-N-acetylhexosaminidase (1996), J. Biol. Chem., 271, 33425-33432.
[Chang 1998] Chang, C.T.; Young, F.P.; Chang, M.H.; Sung, H.Y. Purification and properties of beta-N-acetylhexosaminidase from cabbage (1998), Biochem. Mol. Biol. Int., 45, 371-380.
[Geimba 1998] Geimba, M.P.; Riffel, A.; Brandelli, A. Purification and characterization of beta-N-acetylhexosaminidase from the phytopathogenic fungus Bipolaris sorokiniana (1998), J. Appl. Microbiol., 85, 708-714.
[Sakai 1993] Sakai, T.; Nakanishi, Y.; Kato, I. Purification and characterization of beta-N-acetyl-D-hexosaminidase from the mid-gut gland of scallop (Patinopecten yessoensis) (1993), Biosci. Biotechnol. Biochem., 57, 965-968.
[Sakai 1994] Sakai, K.; Narihara, M.; Kasama, Y.; Wakayama, M.; Moriguchi, M. Purification and characterization of thermostable beta-N-acetylhexosaminidase of Bacillus stearothermophilus CH-4 isolated from chitin-containing compost (1994), Appl. Environ. Microbiol., 60, 2911-2915.
[Koga 1996] Koga, D.; Hoshika, H.; Matsushita, M.; Tanaka, A.; Ide, A.; Kono, M. Purification and characterization of beta-N-acetylhexosaminidase from the liver of a prawn, Penaeus japonicus (1996), Biosci. Biotechnol. Biochem., 60, 194-199.
[Iwamoto 1987] Iwamoto, T.; Okiura, T.; Sasaki, T.; Inaoka, M. Kinds of glycosidase and properties of beta-N-acetylglucosaminidase bound to mycelia of Streptomyces sp. (1987), J. Ferment. Technol., 65, 593-596.
[Koga 1987] Koga, D.; Shimazaki, C.; Yamamoto, K.; Inoue, K.; Kimura, S.; Ide, A. beta-N-Acetyl-D-glucosaminidases from integument of the silkworm, Bombyx mori: Comparative biochemistry with the pupal alimentary canal enzyme (1987), Agric. Biol. Chem., 51, 1679-1681.
[Koga 1986] Koga, D.; Nakashima, M.; Matsukara, T.; Kimura, S.; Ide, A. Purification and properties of beta-N-acetyl-D-glucosaminidase from alimentary canal of the silkworm, Bombyx mori (1986), Agric. Biol. Chem., 50, 2357-2368.
[Bedi 1984] Bedi, G.S.; Shah, R.H.; Bahl, O.P. Studies on Turbatrix aceti beta-N-acetylglucosaminidase. 1.Purification and physicochemical characterization (1984), Arch. Biochem. Biophys., 233, 237-250.
[Devery 1984] Devery, R.; Collins, P.; Johnson, A.; Watson, G. Purification of pig gastric-mucosal N-acetyl-beta-D-glucosaminidase (1984), Biochem. Soc. Trans., 12, 460.
[Ceccarini 1983] Ceccarini, C.; D'Aniello, A.; Cacace, M.G.; Atkinson, P.H. Purification and characterization of a beta-N-acetylglucosaminidase from Octopus vulgaris. Determination of specificity by using 360-MHz 1H-NMR spectroscopy (1983), Eur. J. Biochem., 132, 469-476.
[Jain 1977] Jain, R.S.; Binder, R.L.; Walz, C.; Buck, C.A.; Warren, L. Purification of beta-N-acetyl-D-glucosaminidase of the horseshoe crab by affinity chromatography (1977), J. Chromatogr., 136, 141-146.
[Yem 1976] Yem, D.W.; Wu, H.C. Purification and properties of beta-N-acetylglucosaminidase from Escherichia coli (1976), J. Bacteriol., 125, 324-331.
[Berkeley 1973] Berkeley, R.C.W.; Brewer, S.J.; Ortiz, J.M.; Gillespie, J.B. An exo-beta-N-acetylglucosaminidase from Bacillus subtilis B. Characterization (1973), Biochim. Biophys. Acta, 309, 157-168.
[Reyes 1973] Reyes, F.; Byrde, R.J. Partial purification and properties of a beta-N-acetylglucosaminidase from the fungus Sclerotina fructigena (1973), Biochem. J., 131, 381-388.
[Mitchell 1976] Mitchell, E.D.; Houston, C.W.; Latimer, S.B. Purification and properties of a beta-N-acteylaminoglucohydrolase from malted barley (1976), Phytochemistry, 15, 1869-1871.
[Trimble 1982] Trimble, R.B.; Tarentino, A.L.; Evans Aumick, G.; Maley, F. endo-beta-N-Acetylglucosaminidase L from Streptomyces plicatus (1982), Methods Enzymol., 83, 603-610.
[Moon 2002] Moon, J.K.; Han, B.K.; Jo, D.H. Purification and characterization of a N-acetyl-beta-D-hexosaminidase from broiler serum (2002), Adv. Chitin Sci., 6, 271-272.
[Lisboa De Marco 2004] Lisboa De Marco, J.; Valadares-Inglis, M.C.; Felix, C.R. Purification and characterization of an N-acetylglucosaminidase produced by a Trichoderma harzianum strain which controls Crinipellis perniciosa (2004), Appl. Microbiol. Biotechnol., 64, 70-75.
[Taylor 2002] Taylor, G.; Jabaji-Hare, S.; Charest, P.M.; Khan, W. Purification and characterization of an extracellular exochitinase, beta-N-acetylhexosaminidase, from the fungal mycoparasite Stachybotrys elegans (2002), Can. J. Microbiol., 48, 311-319.
[Sanon 2001] Sanon, A.; Lawrence, F.; Bories, C.; Loiseau, P.M. Purification of N-acetyl-beta-D-hexosaminidase from Trichomonas vaginalis (2001), Exp. Parasitol., 97, 169-172.
[Kurakake 2003] Kurakake, M.; Goto, T.; Ashiki, K.; Suenaga, Y.; Komaki, T. Synthesis of new glycosides by transglycosylation of N-acetylhexosaminidase from Serratia marcescens YS-1 (2003), J. Agric. Food Chem., 51, 1701-1705.
[Jin 2002] Jin, Y.L.; Jo, Y.Y.; Kim, K.Y.; Shim, J.H.; Kim, Y.W.; Park, R.D. Purification and characterization of beta-N-acetylhexosaminidase from rice seeds (2002), J. Biochem. Mol. Biol., 35, 313-319.
[Oikawa 2003] Oikawa, A.; Itoh, E.; Ishihara, A.; Iwamura, H. Purification and characterization of beta-N-acetylhexosaminidase from maize seedlings (2003), J. Plant Physiol., 160, 991-999.
[Martinez 2000] Martinez, M.L.; Martelotto, L.; Cabada, M.O. Purification and biological characterization of N-acetyl-beta-D-glucosaminidase from Bufo arenarum spermatozoa (2000), Mol. Reprod. Dev., 57, 194-203.
[Jagadeesh 2002] Jagadeesh, B.H.; Prabha, T.N. beta-Hexosaminidase, an enzyme from ripening bell capsicum (Capsicum annuum var variata) (2002), Phytochemistry, 61, 295-300.
[Sanon 2005] Sanon, A.; Tournaire-Arellano, C.; El Hage, S.Y.; Bories, C.; Caujolle, R.; Loiseau, P.M. N-acetyl-beta-D-hexosaminidase from Trichomonas vaginalis: substrate specificity and activity of inhibitors (2005), Biomed. Pharmacother., 59, 245-248.
[Nieder 2004] Nieder, V.; Kutzer, M.; Kren, V.; Gallego, R.G.; Kamerling, J.P.; Elling, L. Screening and characterization of beta-N-acetylhexosaminidases for the synthesis of nucleotide-activated disaccharides (2004), Enzyme Microb. Technol., 34, 407-414.
[Mayer 2006] Mayer, C.; Vocadlo, D.J.; Mah, M.; Rupitz, K.; Stoll, D.; Warren, R.A.; Withers, S.G. Characterization of a beta-N-acetylhexosaminidase and a beta-N-acetylglucosaminidase/beta-glucosidase from Cellulomonas fimi (2006), FEBS J., 273, 2929-2941.
[Tomiya 2006] Tomiya, N.; Narang, S.; Park, J.; Abdul-Rahman, B.; Choi, O.; Singh, S.; Hiratake, J.; Sakata, S.; Betenbaugh, M.J.; Palter, K.B.; Lee, Y.C. Purification, characterization, and cloning of a spodoptera frugiperda SF9 beta-N-acetylhexosaminidase that hydrolyzes terminal N-acetylglucosamine on N-glycan core (2006), J. Biol. Chem., 281, 19545-19560.
[Bruce 2006] Bruce, A.F.; Gounaris, K. Characterisation of a secreted N-acetyl-beta-hexosaminidase from Trichinella spiralis (2006), Mol. Biochem. Parasitol., 145, 84-93.
[Aunpad 2007] Aunpad, R.; Rice, D.W.; Sedelnikova, S.; Panbangred, W. Biochemical characterisation of two forms of halo- and thermo-tolerant chitinase C of Salinivibrio costicola expressed in Escherichia coli (2007), Ann. Microbiol., 57, 249-257.
[Daimon 2007] Daimon, T.; Katsuma, S.; Kang, W.K.; Shimada, T. Functional characterization of chitinase from Cydia pomonella granulovirus (2007), Arch. Virol., 152, 1655-1664.
[Lien 2007] Lien, T.S.; Yu, S.T.; Wu, S.T.; Too, J.R. Induction and purification of a thermophilic chitinase produced by Aeromonas sp. DYU-Too7 using glucosamine (2007), Biotechnol. Bioprocess Eng., 12, 610-617.
[Marciniak 2006] Marciniak, J.; Zalewska, A.; Popko, J.; Zwierz, K. Optimization of an enzymatic method for the determination of lysosomal N-acetyl-beta-D-hexosaminidase and beta-glucuronidase in synovial fluid (2006), Clin. Chem. Lab. Med., 44, 933-937.
[Manuel 2007] Manuel, S.G.; Ragunath, C.; Sait, H.B.; Izano, E.A.; Kaplan, J.B.; Ramasubbu, N. Role of active-site residues of dispersin B, a biofilm-releasing beta-hexosaminidase from a periodontal pathogen, in substrate hydrolysis (2007), FEBS J., 274, 5987-5999.
[Jacobson 2007] Jacobson, R.L.; Studentsky, L.; Schlein, Y. Glycolytic and chitinolytic activities of Phlebotomus papatasi (Diptera: Psychodidae) from diverse ecological habitats (2007), Folia Parasitol., 54, 301-309.
[Jagadeesh 2006] Jagadeesh, B.H.; Prabha, T.N.; Srinivasan, K. Multiple forms of beta-hexosaminidase in ripening tomato (Lycopersicum esculentum L.) (2006), Indian J. Plant Physiol., 11, 13-19.
[Rattanakit 2007] Rattanakit, N.; Yano, S.; Plikomol, A.; Wakayama, M.; Tachiki, T. Purification of Aspergillus sp. S1-13 chitinases and their role in saccharification of chitin in mash of solid-state culture with shellfish waste (2007), J. Biosci. Bioeng., 103, 535-541.
[Souza 2008] Souza, D.S.; Grossi-de-Sa, M.F.; Silva, L.P.; Franco, O.L.; Gomes-Junior, J.E.; Oliveira, G.R.; Rocha, T.L.; Magalhaes, C.P.; Marra, B.M.; Grossi-de-Sa, M.; Romano, E.; de Sa, C.M.; Kombrink, E.; Jimenez, A.V.; Abreu, L.R. Identification of a novel beta-N-acetylhexosaminidase (Pcb-NAHA1) from marine Zoanthid Palythoa caribaeorum (Cnidaria, Anthozoa, Zoanthidea) (2008), Protein Expr. Purif., 58, 61-69.
[Gutternigg 2009] Gutternigg, M.; Rendic, D.; Voglauer, R.; Iskratsch, T.; Wilson, I.B. Mammalian cells contain a second nucleocytoplasmic hexosaminidase (2009), Biochem. J., 419, 83-90.
[Lan 2008] Lan, X.; Zhang, X.; Kodaira, R.; Zhou, Z.; Shimosaka, M. Gene cloning, expression, and characterization of a second beta-N-acetylglucosaminidase from the chitinolytic bacterium Aeromonas hydrophila strain SUWA-9 (2008), Biosci. Biotechnol. Biochem., 72, 492-498.
[Yang 2008] Yang, Q.; Liu, T.; Liu, F.; Qu, M.; Qian, X. A novel beta-N-acetyl-D-hexosaminidase from the insect Ostrinia furnacalis (Guenee) (2008), FEBS J., 275, 5690-5702.
[Gao 2001] Gao, Y.; Wells, L.; Comer, F.I.; Parker, G.J.; Hart, G.W. Dynamic O-glycosylation of nuclear and cytosolic proteins: cloning and characterization of a neutral, cytosolic beta-N-acetylglucosaminidase from human brain (2001), J. Biol. Chem., 276, 9838-9845.
[Macauley 2005] Macauley, M.S.; Whitworth, G.E.; Debowski, A.W.; Chin, D.; Vocadlo, D.J. O-GlcNAcase uses substrate-assisted catalysis: kinetic analysis and development of highly selective mechanism-inspired inhibitors (2005), J. Biol. Chem., 280, 25313-25322.
[Ho 2010] Ho, C.W.; Popat, S.D.; Liu, T.W.; Tsai, K.C.; Ho, M.J.; Chen, W.H.; Yang, A.S.; Lin, C.H. Development of GlcNAc-inspired iminocyclitiols as potent and selective N-acetyl-beta-hexosaminidase inhibitors (2010), Chem. Biol., 5, 489-497.
[Kokuho 2010] Kokuho, T.; Yasukochi, Y.; Watanabe, S.; Inumaru, S. Molecular cloning and expression profile analysis of a novel beta-D-N-acetylhexosaminidase of domestic silkworm (Bombyx mori) (2010), Genes Cells, 15, 525-536.
[Choi 2009] Choi, K.H.; Seo, J.Y.; Park, K.M.; Park, C.S.; Cha, J. Characterization of glycosyl hydrolase family 3 beta-N-acetylglucosaminidases from Thermotoga maritima and Thermotoga neapolitana (2009), J. Biosci. Bioeng., 108, 455-459.
[Sumida 2009] Sumida, T.; Ishii, R.; Yanagisawa, T.; Yokoyama, S.; Ito, M. Molecular cloning and crystal structural analysis of a novel beta-N-acetylhexosaminidase from Paenibacillus sp. TS12 capable of degrading glycosphingolipids (2009), J. Mol. Biol., 392, 87-99.
[Gomes Junior 2010] Gomes Junior, J.E.; Souza, D.S.; Nascimento, R.M.; Lima, A.L.; Melo, J.A.; Rocha, T.L.; Miller, R.N.; Franco, O.L.; Grossi-de-Sa, M.F.; Abreu, L.R. Purification and characterization of a liver-derived beta-N-acetylhexosaminidase from marine mammal Sotalia fluviatilis (2010), Protein J., 29, 188-194.
[Ryslava 2011] Ryslava, H.; Kalendova, A.; Doubnerova, V.; Skocdopol, P.; Kumar, V.; Kukacka, Z.; Pompach, P.; Vanek, O.; Slamova, K.; Bojarova, P.; Kulik, N.; Ettrich, R.; Kren, V.; Bezouska, K. Enzymatic characterization and molecular modeling of an evolutionarily interesting fungal beta-N-acetylhexosaminidase (2011), FEBS J., 278, 2469-2484.
[Chen 2011] Chen, L.; Chung, Y.; Chang, Y.; Chang, C. Characterisation of a ?-N-acetylhexosaminidase from a commercial papaya latex preparation (2011), Food Chem., 124, 1404-1410.
[Ghosh 2011] Ghosh, S.; Meli, V.S.; Kumar, A.; Thakur, A.; Chakraborty, N.; Chakraborty, S.; Datta, A. The N-glycan processing enzymes alpha-mannosidase and beta-D-N-acetylhexosaminidase are involved in ripening-associated softening in the non-climacteric fruits of capsicum (2011), J. Exp. Bot., 62, 571-582.
[Ferrara 2014] Ferrara, M.C.; Cobucci-Ponzano, B.; Carpentieri, A.; Henrissat, B.; Rossi, M.; Amoresano, A.; Moracci, M. The identification and molecular characterization of the first archaeal bifunctional exo-beta-glucosidase/N-acetyl-beta-glucosaminidase demonstrate that family GH116 is made of three functionally distinct subfamilies (2014), Biochim. Biophys. Acta, 1840, 367-377.
[Nguyen 2012] Nguyen, H.A.; Nguyen, T.H.; K?en, V.; Eijsink, V.G.; Haltrich, D.; Peterbauer, C.K. Heterologous expression and characterization of an N-acetyl-beta-D-hexosaminidase from Lactococcus lactis ssp. lactis IL1403 (2012), J. Agric. Food Chem., 60, 3275-3281.
[Bojarova 2019] Bojarova, P.; Kulik, N.; Slamova, K.; Hubalek, M.; Kotik, M.; Cvacka, J.; Pelantova, H.; Kren, V. Selective beta-N-acetylhexosaminidase from Aspergillus versicolor-a tool for producing bioactive carbohydrates (2019), Appl. Microbiol. Biotechnol., 103, 1737-1753 .
[Alteen 2016] Alteen, M.G.; Oehler, V.; Nemcovicova, I.; Wilson, I.B.; Vocadlo, D.J.; Gloster, T.M. Mechanism of human nucleocytoplasmic hexosaminidase D (2016), Biochemistry, 55, 2735-2747 .
[Jiang 2019] Jiang, S.; Jiang, H.; Zhou, Y.; Jiang, S.; Zhang, G. High-level expression of beta-N-acetylglucosaminidase BsNagZ in Pichia pastoris to obtain GlcNAc (2019), Bioprocess Biosyst. Eng., 42, 611-619 .
[Wang 2018] Wang, M.; Zhang, X.Y.; Guo, R.R.; Cai, Z.P.; Hu, X.C.; Chen, H.; Wei, S.; Voglmeir, J.; Liu, L. Cloning, purification and biochemical characterization of two beta-N-acetylhexosaminidases from the mucin-degrading gut bacterium Akkermansia muciniphila (2018), Carbohydr. Res., 457, 1-7 .
[Sun 2018] Sun, Y.; Zhang, J.; Xiang, J. Molecular characterization and function of beta-N-acetylglucosaminidase from ridgetail white prawn Exopalaemon carinicauda (2018), Gene, 648, 12-20 .
[Wang 2019] Wang, M.; Zheng, F.; Wang, T.; Lyu, Y.M.; Alteen, M.G.; Cai, Z.P.; Cui, Z.L.; Liu, L.; Voglmeir, J. Characterization of Stackebrandtia nassauensis GH 20 beta-hexosaminidase, a versatile biocatalyst for chitobiose degradation (2019), Int. J. Mol. Sci., 20, 1243 .
[Zhang 2017] Zhang, Y.; Ji, J.; Zhao, X.; Jin, R.; Li, J.; Wan, H. Expression, purification and enzymatic properties of a beta-N-acetylhexosaminidase from brown planthopper, Nilaparvata lugens (2017), J. Asia Pac. Entomol., 20, 1340-1343 .
[Lv 2019] Lv, C.; Gu, T.; Xu, K.; Gu, J.; Li, L.; Liu, X.; Zhang, A.; Gao, S.; Li, W.; Zhao, G. Biochemical characterization of a beta-N-acetylhexosaminidase from Streptomyces alfalfae and its application in the production of N-acetyl-D-glucosamine (2019), J. Biosci. Bioeng., 128, 135-141 .
[Kurakake 2018] Kurakake, M.; Amai, Y.; Konishi, M.; Ikehira, K. Characteristics of an beta-N-acetylhexosaminidase from Bacillus sp. CH11, including its transglycosylation activity (2018), J. Food Sci., 83, 1208-1214 .